# Biliverdin reductase A (gene BLVRA, UniProt P53004, HMDBP00700, locus 7p13); also called BVR A, Biliverdin-IX alpha-reductase

Organism: Homo sapiens
EC: 1.3.1.24
Location: Cytoplasm
General function: Involved in biliverdin reductase activity
Specific function: Reduces the gamma-methene bridge of the open tetrapyrrole, biliverdin IX alpha, to bilirubin with the concomitant oxidation of a NADH or NADPH cofactor.
Domains: GFO_IDH_MocA (PF01408), Biliv-reduc_cat (PF09166)

## Reactions
Bilirubin + NAD(P)(+) = Biliverdin + NAD(P)H (experimental data)
reaction R02391 (experimental data)
reaction R02393 (experimental data)

## Associated metabolites
Heme; NAD; NADH; NADPH; Bilirubin; Formyl-CoA; NADP; Biliverdin; Hydrogen Ion

## Pathways
Acute Intermittent Porphyria (SMP00344); Congenital Erythropoietic Porphyria (CEP) or Gunther Disease (SMP00345); Hereditary Coproporphyria (HCP) (SMP00342); Porphyria Variegata (PV) (SMP00346); Porphyrin and chlorophyll metabolism (map00860); Porphyrin Metabolism (SMP00024); protoheme degradation

## Gene Ontology
Biological process: small molecule metabolic process; heme catabolic process
Cellular component: cytosol
Component: cell part; intracellular part; cytoplasm
Function: ion binding; cation binding; metal ion binding; binding; catalytic activity; transition metal ion binding; zinc ion binding; oxidoreductase activity; oxidoreductase activity, acting on the ch-ch group of donors; oxidoreductase activity, acting on the ch-ch group of donors, nad or nadp as acceptor; biliverdin reductase activity
Molecular function: nucleotide binding; metal ion binding; zinc ion binding; biliverdin reductase activity
Process: metabolic process; nitrogen compound metabolic process; tetrapyrrole metabolic process; porphyrin metabolic process; oxidation reduction; porphyrin catabolic process; heme catabolic process

## References
PMID 14702039, PMID 15489334, PMID 19608861, PMID 18669648, PMID 19690332, PMID 19413330, PMID 12853948, PMID 8950184, PMID 8631357, PMID 8424666, PMID 7929092